Pathway: L-threonine biosynthesis
Organism: Burkholderia cenocepacia (strain ATCC BAA-245 / DSM 16553 / LMG 16656 / NCTC 13227 / J2315 / CF5610) (Burkholderia cepacia (strain J2315))

Class: Amino-acid biosynthesis

Sub-pathway: L-threonine from L-aspartate
Step 4 of 5: Homoserine kinase, gene thrB (BceJ2315_43540), UniProt B4EN17, EC 2.7.1.39
  L-homoserine + ATP = O-phospho-L-homoserine + ADP + H(+) [RHEA:13985]
  Evidence for the pathway: by sequence model
